Naproxen and esomeprazole magnesium
KEGG drug D11576
Also called: Vimovo (TN)

[Properties]
* Component: Naproxen, (Esomeprazole magnesium | Esomeprazole magnesium dihydrate)

[Efficacy]
* Anti-infammatory, Antirheumatic

[Diseases]
* Gastric ulcer
* Rheumatoid arthritis
* Ankylosing spondylitis
* Juvenile idiopathic arthritis

[Metabolism]
* Enzyme: CYP2C9, CYP1A2, CYP2C19; CYP3A4

[Class]
* Metabolizing enzyme substrate
* DG01892  CYP1A2 substrate
* DG01642  CYP2C9 substrate
* DG01639  CYP2C19 substrate
* DG01633  CYP3A/CYP3A4 substrate
* DG02913  CYP3A4 substrate

[Products]
* NAPROXEN AND ESOMEPRAZOLE MAGNESIUM (Ajanta Pharma USA), NAPROXEN AND ESOMEPRAZOLE MAGNESIUM (Asclemed USA), NAPROXEN AND ESOMEPRAZOLE MAGNESIUM (Bryant Ranch Prepack), NAPROXEN AND ESOMEPRAZOLE MAGNESIUM (Bryant Ranch Prepack), NAPROXEN AND ESOMEPRAZOLE MAGNESIUM (Bryant Ranch Prepack), NAPROXEN AND ESOMEPRAZOLE MAGNESIUM (Dr. Reddy's Laboratories Limited), NAPROXEN AND ESOMEPRAZOLE MAGNESIUM (PHOENIX RX LLC), NAPROXEN AND ESOMEPRAZOLE MAGNESIUM (PHOENIX RX LLC), NAPROXEN AND ESOMEPRAZOLE MAGNESIUM (PHOENIX RX LLC), NAPROXEN AND ESOMEPRAZOLE MAGNESIUM (Preferred Pharmaceuticals), NAPROXEN AND ESOMEPRAZOLE MAGNESIUM (Preferred Pharmaceuticals), NAPROXEN AND ESOMEPRAZOLE MAGNESIUM (Preferred Pharmaceuticals), NAPROXEN AND ESOMEPRAZOLE MAGNESIUM (Proficient Rx LP), NAPROXEN AND ESOMEPRAZOLE MAGNESIUM (ScieGen Pharmaceuticals)

[Classification]
* Anatomical Therapeutic Chemical (ATC) classification > M MUSCULO-SKELETAL SYSTEM > M01 ANTIINFLAMMATORY AND ANTIRHEUMATIC PRODUCTS > M01A ANTIINFLAMMATORY AND ANTIRHEUMATIC PRODUCTS, NON-STEROIDS > M01AE Propionic acid derivatives > M01AE52 Naproxen and esomeprazole
* USP drug classification > Analgesics > Nonsteroidal Anti-inflammatory Drugs > Esomeprazole Magnesium/ Naproxen
* Drug groups > Metabolizing enzyme substrate > DG01892  CYP1A2 substrate
* Drug groups > Metabolizing enzyme substrate > DG01642  CYP2C9 substrate
* Drug groups > Metabolizing enzyme substrate > DG01639  CYP2C19 substrate
* Drug groups > Metabolizing enzyme substrate > DG01633  CYP3A/CYP3A4 substrate > DG02913  CYP3A4 substrate
* Drug metabolizing enzymes and transporters [br08309.html] > Drug metabolizing enzymes

[Comment]
* Naproxen is a substrate of CYP2C9 and CYP1A2.
* Esomeprazole is metabolized by CYP2C19 with some contribution from CYP3A4.
* ATC code: M01AE52
* Product: D11576<US>

[Cross-references]
* PubChem: 384585551
